Curated chemical-gene interactions, Comparative Toxicogenomics Database
Organism: Rattus norvegicus

The compound results in increased expression of protein modified form:
- Gsk3b (PMID 23085120)

Interactions in context:
- [methyllycaconitine binds to and results in decreased activity of CHRNA7 protein] which results in decreased susceptibility to the compound (PMID 23085120)

Compound: bis(12)-hupyridone (MeSH C528260)
